PML (Homo sapiens): relations recorded in NCI Pathway Interaction Database
The pairs below are inferred automatically from reactions and complexes. Any citations are for those, not for the pair itself.

PML changes the state of TP63 [PMID 16007146, 20559324, 20613985].